MNXR199540: reaction in the MetaNetX namespace

Reaction: aldehydo-D-glucose + L-glutamine = N-(1-deoxy-D-fructos-1-yl)-L-glutamine + H2O
Mass and charge balanced.
Compounds:
- aldehydo-D-glucose (MNXM1364062; chebi:42758), C6H12O6, charge 0, SMILES O=C[C@H](O)[C@@H](O)[C@H](O)[C@H](O)CO
- L-glutamine (MNXM37; chebi:58359), C5H10N2O3, charge 0, SMILES NC(=O)CC[C@H]([NH3+])C(=O)[O-]
- N-(1-deoxy-D-fructos-1-yl)-L-glutamine (MNXM1559592; metacycM:CPD-25248), C11H20N2O8, charge 0, SMILES NC(=O)CC[C@H]([NH2+]CC(=O)[C@@H](O)[C@H](O)[C@H](O)CO)C(=O)[O-]
- H2O (WATER; mnx:WATER), H2O, charge 0, SMILES [H]O[H]

The same reaction in each source database:
- MetaCyc RXN-22790: aldehydo-D-glucose + L-glutamine => N-(1-deoxy-D-fructos-1-yl)-L-glutamine + H2O
